Pdgfra, platelet derived growth factor receptor, alpha polypeptide (Rattus norvegicus)

Lipid-related gene in the LIPID MAPS Proteome Database (LMP012487). Gene ID 25267. UniProt P20786.

Synonyms: APDGFR; PDGFACE;
Alternate names: platelet-derived growth factor receptor alpha; PDGFR-alpha; PDGF-R-alpha; CD140 antigen-like family member A; alpha platelet-derived growth factor receptor; platelet-derived growth factor alpha receptor; alpha-type platelet-derived growth factor receptor;
Map Location: 14p11
EC Number: 2.7.10.1
Summary: acts as a receptor tyrosine kinase for PDGF; may play a role in glial cell generation [RGD, Feb 2006]
Catalytic Activity: ATP + a [protein]-L-tyrosine = ADP + a [protein]-L-tyrosine phosphate. {ECO:0000255 PROSITE- ProRule:PRU10028}.
Enzyme Regulation: Present in an inactive conformation in the absence of bound ligand. Binding of PDGFA and/or PDGFB leads to dimerization and activation by autophosphorylation on tyrosine residues. Inhibited by imatinib, nilotinib and sorafenib (By similarity)
Function: Tyrosine-protein kinase that acts as a cell-surface receptor for PDGFA, PDGFB and PDGFC and plays an essential role in the regulation of embryonic development, cell proliferation, survival and chemotaxis. Depending on the context, promotes or inhibits cell proliferation and cell migration. Plays an important role in the differentiation of bone marrow-derived mesenchymal stem cells. Required for normal skeleton development and cephalic closure during embryonic development. Required for normal development of the mucosa lining the gastrointestinal tract, and for recruitment of mesenchymal cells and normal development of intestinal villi. Plays a role in cell migration and chemotaxis in wound healing. Plays a role in platelet activation, secretion of agonists from platelet granules, and in thrombin-induced platelet aggregation. Binding of its cognate ligands - homodimeric PDGFA, homodimeric PDGFB, heterodimers formed by PDGFA and PDGFB or homodimeric PDGFC -leads to the activation of several signaling cascades; the response depends on the nature of the bound ligand and is modulated by the formation of heterodimers between PDGFRA and PDGFRB. Phosphorylates PIK3R1, PLCG1, and PTPN11. Activation of PLCG1 leads to the production of the cellular signaling molecules diacylglycerol and inositol 1,4,5-trisphosphate, mobilization of cytosolic Ca(2+) and the activation of protein kinase C. Phosphorylates PIK3R1, the regulatory subunit of phosphatidylinositol 3-kinase, and thereby mediates activation of the AKT1 signaling pathway. Mediates activation of HRAS and of the MAP kinases MAPK1/ERK2 and/or MAPK3/ERK1. Promotes activation of STAT family members STAT1, STAT3 and STAT5A and/or STAT5B. Receptor signaling is down-regulated by protein phosphatases that dephosphorylate the receptor and its down-stream effectors, and by rapid internalization of the activated receptor (By similarity)
Ptm: Autophosphorylated on tyrosine residues upon ligand binding. Autophosphorylation occurs in trans, i.e. one subunit of the dimeric receptor phosphorylates tyrosine residues on the other subunit. Phosphorylation at Tyr-730 and Tyr-741 is important for interaction with PIK3R1. Phosphorylation at Tyr-719 and Tyr-753 is important for interaction with PTPN11. Phosphorylation at Tyr-761 is important for interaction with CRK. Phosphorylation at Tyr-571 and Tyr-573 is important for interaction with SRC and SRC family members. Phosphorylation at Tyr-987 and Tyr-1017 is important for interaction with PLCG1 (By similarity)
Ptm: Ubiquitinated, leading to its degradation
Similarity: Belongs to the protein kinase superfamily. Tyr protein kinase family. CSF-1/PDGF receptor subfamily
Similarity: Contains 1 protein kinase domain
Similarity: Contains 5 Ig-like C2-type (immunoglobulin-like) domains
Subcellular Location: Cell membrane; Single-pass type I membrane protein. Note=The activated receptor is rapidly internalized and degraded
Subunit: Interacts with homodimeric PDGFA, PDGFB and PDGFC, and with heterodimers formed by PDGFA and PDGFB. Monomer in the absence of bound ligand. Interaction with dimeric PDGFA, PDGFB and/or PDGFC leads to receptor dimerization, where both PDGFRA homodimers and heterodimers with PDGFRB are observed. Interacts (tyrosine phosphorylated) with SHB (via SH2 domain). Interacts (tyrosine phosphorylated) with SHF (via SH2 domain). Interacts (tyrosine phosphorylated) with SRC (via SH2 domain). Interacts (tyrosine phosphorylated) with PIK3R1. Interacts (tyrosine phosphorylated) with PLCG1 (via SH2 domain). Interacts (tyrosine phosphorylated) with CRK, GRB2 and GRB7 (By similarity)
KEGG pathways: Calcium signaling pathway; Cytokine-cytokine receptor interaction; Endocytosis; Focal adhesion; Gap junction; Glioma; HTLV-I infection; MAPK signaling pathway; Melanoma; MicroRNAs in cancer; Pathways in cancer; PI3K-Akt signaling pathway; Prostate cancer; Rap1 signaling pathway; Ras signaling pathway; Regulation of actin cytoskeleton
Reactome pathways: Adaptive Immune System; Constitutive PI3K/AKT Signaling in Cancer; DAP12 interactions; DAP12 signaling; Disease; Downstream signaling events of B Cell Receptor (BCR); Downstream signaling of activated FGFR; Downstream signal transduction; Fc epsilon receptor (FCERI) signaling; GAB1 signalosome; Immune System; Innate Immune System; NGF signalling via TRKA from the plasma membrane; PI3K/AKT activation; PI3K/AKT Signaling in Cancer; PI-3K cascade; PI3K events in ERBB2 signaling; PI3K events in ERBB4 signaling; PIP3 activates AKT signaling; Role of LAT2/NTAL/LAB on calcium mobilization; Signaling by EGFR; Signaling by EGFR in Cancer; Signaling by ERBB2; Signaling by ERBB4; Signaling by FGFR; Signaling by FGFR in disease; Signaling by PDGF; Signaling by SCF-KIT; Signaling by the B Cell Receptor (BCR); Signalling by NGF; Signal Transduction
GO function: ATP binding (IEA); phosphatidylinositol 3-kinase binding (IPI); platelet-derived growth factor alpha-receptor activity (IDA); protein dimerization activity (NAS); protein homodimerization activity (ISS); vascular endothelial growth factor-activated receptor activity (ISS)
GO process: cardiac myofibril assembly (ISS); cell chemotaxis (ISS); embryonic cranial skeleton morphogenesis (ISS); embryonic digestive tract morphogenesis (ISS); embryonic skeletal system morphogenesis (ISS); gliogenesis (IEP); inner ear development (IEP); luteinization (ISS); metanephric glomerular capillary formation (ISS); negative regulation of platelet activation (ISS); peptidyl-tyrosine phosphorylation (ISS); phosphatidylinositol-mediated signaling (ISS); platelet aggregation (ISS); platelet-derived growth factor receptor-alpha signaling pathway (IDA); platelet-derived growth factor receptor signaling pathway (ISS); positive regulation of cell migration (ISS); positive regulation of cell proliferation (IMP); positive regulation of cytosolic calcium ion concentration (ISS); positive regulation of DNA replication (ISS); positive regulation of ERK1 and ERK2 cascade (ISS); positive regulation of fibroblast proliferation (ISS); positive regulation of phosphatidylinositol 3-kinase activity (ISS); protein autophosphorylation (ISS); regulation of mesenchymal stem cell differentiation (ISS); response to cytokine (IEP); response to estradiol (IEP); response to estrogen (IEP); response to hormone (IEP); response to hyperoxia (IEP); response to inorganic substance (IEP); response to organic substance (IEP); retina vasculature development in camera-type eye (ISS); vascular endothelial growth factor signaling pathway (ISS); wound healing (IEP)
GO component: cytoplasm (IDA); integral component of plasma membrane (ISS); nucleus (IDA); plasma membrane (IDA)
Domains: Immunoglobulin I-set; Immunoglobulin subtype; Immunoglobulin-like domain; Immunoglobulin-like fold; Platelet-derived growth factor receptor alpha; Protein kinase domain; Protein kinase, ATP binding site; Protein kinase-like domain; Serine-threonine/tyrosine-protein kinase catalytic domain; Tyrosine-protein kinase, CSF-1/PDGF receptor family; Tyrosine-protein kinase, active site; Tyrosine-protein kinase, catalytic domain; Tyrosine-protein kinase, receptor class III, conserved site